EC 1.17.1.4: xanthine dehydrogenase (BRENDA) (part 8 of 9)
Reaction: xanthine + NAD+ + H2O = Urate + NADH + H+

Protein in Mus musculus: studied in [McManaman 1999, Abdulnour 2006, Cheung 2007, Fini 2008]; hyperuricemic mice induced by potassium oxonate [Zhao 2006]
Natural substrates and products in Mus musculus: xanthine + NAD+ + H2O -> urate + NADH (xanthine oxidase form is the principle major form in fresh mouse milk, dehydrogenase form is the major form in mammary gland, conversion to the dehydrogenase form by thiol active compounds) [McManaman 1999]; xanthine oxidoreductase is a regulator of adipogenesis and of nuclear recptor PPARgamma activityand is essential for the regulation of fat accretion [Cheung 2007]
Substrates and products in Mus musculus: xanthine + 2,6-dichlorophenolindophenol + H2O -> urate + ? [McManaman 1999]
Cofactors in Mus musculus: NAD+ [McManaman 1999]
Activators (+) in Mus musculus: thiol active compounds (conversion of oxidase to dehydrogenase form) [McManaman 1999]
Inhibitors (-) in Mus musculus: cassia oil (oral adminstration of cassia oil significantly reduces serum and hepatic urate levels in hyperuricemic mice. At 600 mg/kg, cassia oil is as potent as allopurinol. This hypouricemic effect is explained by inhibiting activities of liver xanthine oxidase and xanthine oxidoreductase) [Zhao 2006]
Source tissue in Mus musculus: mammary gland [McManaman 1999]; milk [McManaman 1999]; lung lung xanthine oxidoreductase activity is significantly increased after 2 h of mechanical ventilation without changes in enzyme expression. Increase occurs via activation of p38 MAP kinase and ERK and plays a critical role in the pathogenesis of pulmonary edema associated with ventilator-induced lung injury [Abdulnour 2006]; 3T3-L1 cell (mRNA expression increases 8-fold during the first 12 hr postinduction and subsequently declines to preinduction levels by day 3. Xanthine dehydrogenase activity is maximally induced at 24 hr postinduction, while xanthine oxidase activity remains relatively unchanged) [Cheung 2007]; liver [Zhao 2006]; HC11 cell [Fini 2008]; HC11-C24 cell [Fini 2008]
Variants in Mus musculus: enzyme null mutant mice demonstrate 50% reduction in adipose mass compared to control, while obese mice exhibit increased concentrations of xanthine oxidoreductase mRNA and urate in adipose tissues. In vitro, knockdown of xanthine oxidoreductase inhibits adipogenesis and nuclear receptor PPARgamma activity [Cheung 2007]; xanthine oxidoreductase expression is elevated 2-fold in white adipose tissue of obese ob/ob mice relative to wild-type, and treatment of ob/ob mice with leptin reduces xanthine oxidoreductase mRNA to wild-type levels. Similarly, serum uric-acid levels are elevated in ob/ob mice relative to wild-type and normalized by leptin treatment. Adipose stores from 2-week-old mice lacking xanthine oxidoreductase activityshow a 12% reduction in body weight compared with wild-type, due to a 50% reduction in adipose content. Serum analysis in xanthine oxidoreductase -/- mice shows significantly decreased free fatty-acid concentrations, while no significant differences are evident for glucose and serum triglycerides [Cheung 2007]
Subunits in Mus musculus: x * 150000, SDS-PAGE [McManaman 1999]
Molecular weight in Mus musculus: 150000 Da (x * 150000, SDS-PAGE) [McManaman 1999]
Purification in Mus musculus: to homogeneity, affinity chromatography [McManaman 1999]
Application in Mus musculus: medicine lung xanthine oxidoreductase activity is significantly increased after 2 h of mechanical ventilation without changes in enzyme expression. Increase occurs via activation of p38 MAP kinase and ERK and plays a critical role in the pathogenesis of pulmonary edema associated with ventilator-induced lung injury [Abdulnour 2006]; medicine (enzyme null mutant mice demonstrate 50% reduction in adipose mass compared to control, while obese mice exhibit increased concentrations of xanthine oxidoreductase mRNA and urate in adipose tissues. In vitro, knockdown of xanthine oxidoreductase inhibits adipogenesis and nuclear receptor PPARgamma activity. Xanthine oxidoreductase is a potential therapeutic target for metabolic abnormalities beyond hyperuricemia) [Cheung 2007]; medicine (oral adminstration of cassia oil significantly reduces serum and hepatic urate levels in hyperuricemic mice. At 600mg/kg, cassia oil is as potent as allopurinol. This hypouricemic effect is explained by inhibiting activities of liver xanthine oxidase and xanthine oxidoreductase) [Zhao 2006]; medicine (demonstration of a functional link between xanthine oxidoreductase expression and mammary epithelial cell migration, potential role in enzyme in suppressing breast cancer pathogenesis. Over-expression of enzyme cDNA in cell lines possessing weak expression and high migratory capacity inhibits their migration in vitro) [Fini 2008]
Organism in Mus musculus: with ventilator-induced lung injury [Abdulnour 2006]

Protein in Ovis aries: studied in [Benboubetra 2004, Wang 2016]
Natural substrates and products in Ovis aries: xanthine + NAD+ + H2O -> urate + NADH + H+ [Wang 2016]
Substrates and products in Ovis aries: xanthine + NAD+ + H2O -> urate + NADH [Benboubetra 2004]; The enzyme catalyzes the oxidation of purines, pterin and aldehydes with NAD+ or NADP+ as electron acceptor, and in some species can be transformed to xanthine oxidase (EC 1.17.3.2, XOD) capable of utilizing oxygen as the electron acceptor [Wang 2016]
Cofactors in Ovis aries: FAD (a molybdenum-containing flavoprotein) [Wang 2016]; molybdenum cofactor (a molybdenum-containing flavoprotein) [Wang 2016]; cofactor domain amino acid sequence comparisons, overview. XDH consists of 3 redox center domains, XDH consists of 3 redox center domains, one of which contains 2 distinct iron-sulfur clusters ([2Fe-2S]), another that includes a flavin adenine dinucleotide (FAD), and a third that incorporates a sulfurated molybdenum cofactor (Moco). The [2Fe-2S] domain is more conserved than the Moco domain, and the FAD domain is the least conserved one between different species [Wang 2016]; NAD+ [Wang 2016]; [2Fe-2S]-center (XDH consists of 3 redox center domains, one of which contains 2 distinct iron-sulfur clusters ([2Fe-2S])) [Wang 2016]
Metals and ions in Ovis aries: Molybdenum (0.18 atoms per subunit) [Benboubetra 2004]; Fe2+ (in the [2Fe-2S] center) [Wang 2016]; Molybdenum (a molybdenum-containing flavoprotein) [Wang 2016]
KM in Ovis aries: 0.00219 mM for NAD+ (pH 7.2, 25°C) [Benboubetra 2004]; 0.00714 mM for xanthine (pH 7.2, 25°C) [Benboubetra 2004]
Specific activity in Ovis aries: 0.21 µmol/min/mg (substrate NAD+, pH 7.2, 25°C) [Benboubetra 2004]; 0.69 µmol/min/mg (substrate xanthine, pH 7.2, 25°C) [Benboubetra 2004]
Function in Ovis aries: evolution (XDHs are widely distributed in all eukarya, bacteria and archaea domains, phylogenetic analysis) [Wang 2016]; physiological function (XDHs play significant roles in various cellular processes, including purine catabolism and production of reactive oxygen species (ROS) and nitric oxide (NO) in both physiological and pathological contexts) [Wang 2016]
Source tissue in Ovis aries: milk [Benboubetra 2004]
Subunits in Ovis aries: x * 150000, SDS-PAGE [Benboubetra 2004]
Molecular weight in Ovis aries: 150000 Da (x * 150000, SDS-PAGE) [Benboubetra 2004]
Cloning in Ovis aries: gene xdh, sequence comparisons and phylogenetic analysis [Wang 2016]
Purification in Ovis aries: purification of native XDH [Wang 2016]
Application in Ovis aries: environmental protection (XDHs can find applications in environmental degradation of pollutants like aldehydes and industrial application in nucleoside drugs like ribavirin) [Wang 2016]
Names used in Ovis aries: XDH [Wang 2016]

Protein in Acinetobacter baumannii: studied in [Wang 2016]
Natural substrates and products in Acinetobacter baumannii: xanthine + NAD+ + H2O -> urate + NADH + H+ [Wang 2016]
Substrates and products in Acinetobacter baumannii: The enzyme catalyzes the oxidation of purines, pterin and aldehydes with NAD+ or NADP+ as electron acceptor, and in some species can be transformed to xanthine oxidase (EC 1.17.3.2, XOD) capable of utilizing oxygen as the electron acceptor [Wang 2016]
Cofactors in Acinetobacter baumannii: FAD (a molybdenum-containing flavoprotein) [Wang 2016]; molybdenum cofactor (a molybdenum-containing flavoprotein) [Wang 2016]; cofactor domain amino acid sequence comparisons, overview. XDH consists of 3 redox center domains, XDH consists of 3 redox center domains, one of which contains 2 distinct iron-sulfur clusters ([2Fe-2S]), another that includes a flavin adenine dinucleotide (FAD), and a third that incorporates a sulfurated molybdenum cofactor (Moco). The [2Fe-2S] domain is more conserved than the Moco domain, and the FAD domain is the least conserved one between different species [Wang 2016]; NAD+ [Wang 2016]; [2Fe-2S]-center (XDH consists of 3 redox center domains, one of which contains 2 distinct iron-sulfur clusters ([2Fe-2S])) [Wang 2016]
Metals and ions in Acinetobacter baumannii: Fe2+ (in the [2Fe-2S] center) [Wang 2016]; Molybdenum (a molybdenum-containing flavoprotein) [Wang 2016]
kcat in Acinetobacter baumannii: 25 s-1 for xanthine (pH and temperature not specified in the publication) [Wang 2016]
kcat/KM in Acinetobacter baumannii: 2740 mM-1 s-1 for xanthine (pH and temperature not specified in the publication) [Wang 2016]
Specific activity in Acinetobacter baumannii: 29.1 µmol/min/mg (purified recombinant enzyme, pH and temperature not specified in the publication) [Wang 2016]
Function in Acinetobacter baumannii: evolution (XDHs are widely distributed in all eukarya, bacteria and archaea domains, phylogenetic analysis. The unique industrially applicable Acinetobacter baumannii XDH shows only modest similarity to all the previous already-characterized XDHs) [Wang 2016]; physiological function (XDHs play significant roles in various cellular processes, including purine catabolism and production of reactive oxygen species (ROS) and nitric oxide (NO) in both physiological and pathological contexts) [Wang 2016]
Subunits in Acinetobacter baumannii: tetramer (2 * 87000, alpha-subunit, + 2 * 56000, beta-subunit, alpha2beta2) [Wang 2016]
Molecular weight in Acinetobacter baumannii: 290000 Da [Wang 2016]
pH optimum in Acinetobacter baumannii: 8.5-9 [Wang 2016]
pH range in Acinetobacter baumannii: Acinetobacter baumannii XDH extends the pH tolerance to pH 11.0 [Wang 2016]
Cloning in Acinetobacter baumannii: gene xdh, sequence comparisons and phylogenetic analysis, recombinant expression in Escherichia coli [Wang 2016]
Application in Acinetobacter baumannii: biotechnology (the enzyme can be useful in biotechnlogical applications requiring special conditions, e.g. extreme pH values) [Wang 2016]; environmental protection (XDHs can find applications in environmental degradation of pollutants like aldehydes and industrial application in nucleoside drugs like ribavirin) [Wang 2016]
Names used in Acinetobacter baumannii: XDH [Wang 2016]

Protein in Clostridium cylindrosporum: studied in [Wagner 1979, Wang 2016]
Natural substrates and products in Clostridium cylindrosporum: hypoxanthine + NAD+ + H+ + O2- + H2O -> xanthine + NADH + H2O2 [Wagner 1979]; xanthine + NAD+ + H2O -> urate + NADH [Wagner 1979]; xanthine + NAD+ + H2O -> urate + NADH + H+ [Wang 2016]
Substrates and products in Clostridium cylindrosporum: hypoxanthine + methyl viologen + H2O -> xanthine + reduced methyl viologen [Wagner 1979]; xanthine + methyl viologen + H2O -> urate + reduced methyl viologen [Wagner 1979]; The enzyme catalyzes the oxidation of purines, pterin and aldehydes with NAD+ or NADP+ as electron acceptor, and in some species can be transformed to xanthine oxidase (EC 1.17.3.2, XOD) capable of utilizing oxygen as the electron acceptor [Wang 2016]
Cofactors in Clostridium cylindrosporum: NAD+ [Wagner 1979, Wang 2016]; FAD (a molybdenum-containing flavoprotein) [Wang 2016]; molybdenum cofactor (a molybdenum-containing flavoprotein) [Wang 2016]; cofactor domain amino acid sequence comparisons, overview. XDH consists of 3 redox center domains, XDH consists of 3 redox center domains, one of which contains 2 distinct iron-sulfur clusters ([2Fe-2S]), another that includes a flavin adenine dinucleotide (FAD), and a third that incorporates a sulfurated molybdenum cofactor (Moco). The [2Fe-2S] domain is more conserved than the Moco domain, and the FAD domain is the least conserved one between different species [Wang 2016]; [2Fe-2S]-center (XDH consists of 3 redox center domains, one of which contains 2 distinct iron-sulfur clusters ([2Fe-2S])) [Wang 2016]
Metals and ions in Clostridium cylindrosporum: Fe2+ (in the [2Fe-2S] center) [Wang 2016]; Molybdenum (a molybdenum-containing flavoprotein) [Wang 2016]
Specific activity in Clostridium cylindrosporum: 3.7 µmol/min/mg (highest activity if growth medium contains urate and is supplemented with 0.0001 mM selenite and 0.0001 mM molybdate) [Wagner 1979]
Function in Clostridium cylindrosporum: evolution (XDHs are widely distributed in all eukarya, bacteria and archaea domains, phylogenetic analysis) [Wang 2016]; physiological function (XDHs play significant roles in various cellular processes, including purine catabolism and production of reactive oxygen species (ROS) and nitric oxide (NO) in both physiological and pathological contexts. Physiological roles and applications of bacterial XDHs, overview) [Wang 2016]
Source tissue in Clostridium cylindrosporum: cell culture (inducible by urate, selenite and molybdate) [Wagner 1979]
Cloning in Clostridium cylindrosporum: gene xdh, sequence comparisons and phylogenetic analysis [Wang 2016]
Purification in Clostridium cylindrosporum: purification of native XDH [Wang 2016]
Application in Clostridium cylindrosporum: environmental protection (XDHs can find applications in environmental degradation of pollutants like aldehydes and industrial application in nucleoside drugs like ribavirin) [Wang 2016]
Names used in Clostridium cylindrosporum: XDH [Wang 2016]

Protein in Arthrobacter luteolus: studied in [Wang 2016]
Natural substrates and products in Arthrobacter luteolus: xanthine + NAD+ + H2O -> urate + NADH + H+ [Wang 2016]
Substrates and products in Arthrobacter luteolus: The enzyme catalyzes the oxidation of purines, pterin and aldehydes with NAD+ or NADP+ as electron acceptor, and in some species can be transformed to xanthine oxidase (EC 1.17.3.2, XOD) capable of utilizing oxygen as the electron acceptor [Wang 2016]
Cofactors in Arthrobacter luteolus: FAD (a molybdenum-containing flavoprotein) [Wang 2016]; molybdenum cofactor (a molybdenum-containing flavoprotein) [Wang 2016]; cofactor domain amino acid sequence comparisons, overview [Wang 2016]; NAD+ [Wang 2016]; [2Fe-2S]-center [Wang 2016]
Metals and ions in Arthrobacter luteolus: Fe2+ (in the [2Fe-2S] center) [Wang 2016]; Molybdenum (a molybdenum-containing flavoprotein) [Wang 2016]
Specific activity in Arthrobacter luteolus: 10 µmol/min/mg (purified native enzyme, pH and temperature not specified in the publication) [Wang 2016]
Function in Arthrobacter luteolus: evolution (XDHs are widely distributed in all eukarya, bacteria and archaea domains, phylogenetic analysis) [Wang 2016]; physiological function (XDHs play significant roles in various cellular processes, including purine catabolism and production of reactive oxygen species (ROS) and nitric oxide (NO) in both physiological and pathological contexts) [Wang 2016]
Subunits in Arthrobacter luteolus: homodimer (2 * 80000, (alpha)2) [Wang 2016]
Molecular weight in Arthrobacter luteolus: 160000 Da [Wang 2016]
pH optimum in Arthrobacter luteolus: 7.5-8 [Wang 2016]
Temperature optimum in Arthrobacter luteolus: 55-60 °C [Wang 2016]
Cloning in Arthrobacter luteolus: gene xdh, sequence comparisons and phylogenetic analysis [Wang 2016]
Purification in Arthrobacter luteolus: purification of native enzyme [Wang 2016]
Application in Arthrobacter luteolus: environmental protection (XDHs can find applications in environmental degradation of pollutants like aldehydes and industrial application in nucleoside drugs like ribavirin) [Wang 2016]
Names used in Arthrobacter luteolus: XDH [Wang 2016]

Protein in Enterobacter cloacae: studied in [Wang 2016]
Natural substrates and products in Enterobacter cloacae: xanthine + NAD+ + H2O -> urate + NADH + H+ [Wang 2016]
Substrates and products in Enterobacter cloacae: The enzyme catalyzes the oxidation of purines, pterin and aldehydes with NAD+ or NADP+ as electron acceptor, and in some species can be transformed to xanthine oxidase (EC 1.17.3.2, XOD) capable of utilizing oxygen as the electron acceptor [Wang 2016]
Cofactors in Enterobacter cloacae: FAD (a molybdenum-containing flavoprotein) [Wang 2016]; molybdenum cofactor (a molybdenum-containing flavoprotein) [Wang 2016]; cofactor domain amino acid sequence comparisons, overview. XDH consists of 3 redox center domains, one of which contains 2 distinct iron-sulfur clusters ([2Fe-2S]), another that includes a flavin adenine dinucleotide (FAD), and a third that incorporates a sulfurated molybdenum cofactor (Moco). The [2Fe-2S] domain is more conserved than the Moco domain, and the FAD domain is the least conserved one between different species [Wang 2016]; NAD+ [Wang 2016]; [2Fe-2S]-center (XDH consists of 3 redox center domains, one of which contains 2 distinct iron-sulfur clusters ([2Fe-2S])) [Wang 2016]
Metals and ions in Enterobacter cloacae: Fe2+ (in the [2Fe-2S] center) [Wang 2016]; Molybdenum (a molybdenum-containing flavoprotein) [Wang 2016]
Specific activity in Enterobacter cloacae: 7.5 µmol/min/mg (purified native enzyme, pH and temperature not specified in the publication) [Wang 2016]
Function in Enterobacter cloacae: evolution (XDHs are widely distributed in all eukarya, bacteria and archaea domains, phylogenetic analysis) [Wang 2016]; physiological function (XDHs play significant roles in various cellular processes, including purine catabolism and production of reactive oxygen species (ROS) and nitric oxide (NO) in both physiological and pathological contexts. Physiological roles and applications of bacterial XDHs, overview) [Wang 2016]
Subunits in Enterobacter cloacae: homodimer (2 * 69000) [Wang 2016]
Molecular weight in Enterobacter cloacae: 128000 Da [Wang 2016]
pH optimum in Enterobacter cloacae: 6.5-7.5 [Wang 2016]
Temperature optimum in Enterobacter cloacae: 35-45 °C [Wang 2016]
Cloning in Enterobacter cloacae: gene xdh, sequence comparisons and phylogenetic analysis [Wang 2016]
Purification in Enterobacter cloacae: native enzyme [Wang 2016]
Application in Enterobacter cloacae: environmental protection (XDHs can find applications in environmental degradation of pollutants like aldehydes and industrial application in nucleoside drugs like ribavirin) [Wang 2016]
Names used in Enterobacter cloacae: XDH [Wang 2016]

Protein in Meleagris gallopavo: turkey [Fhaolain 1977, Coughlan 1979]
Natural substrates and products in Meleagris gallopavo: hypoxanthine + NAD+ + H+ + O2- + H2O -> xanthine + NADH + H2O2 (subtilisin treatment leads to an active component I of 120000 kDa) [Fhaolain 1977]; xanthine + NAD+ + H2O -> urate + NADH (subtilisin treatment leads to an active component I of 120000 kDa) [Fhaolain 1977]; xanthine + O2 + H2O -> urate + O2- + 2 H+ (subtilisin treatment leads to an active component I of 120000 kDa) [Fhaolain 1977]; xanthine + O2 + H2O -> urate + O2- + 2 H+ [Coughlan 1979]
Substrates and products in Meleagris gallopavo: NADH + electron acceptor + H2O -> NAD+ + reduced electron acceptor (subtilisin treatment leads to an active component of 120000 kDa with enhanced activity) [Fhaolain 1977]; NADH + electron acceptor + H2O -> NAD+ + reduced electron acceptor (NADH diaphorase activity with several acceptors) [Fhaolain 1977]; xanthine + 2,6-dichlorophenolindophenol + H2O -> urate + ? (subtilisin treatment leads to an active component of 120000 kDa) [Fhaolain 1977]; xanthine + methylene blue + H2O -> urate + reduced methylene blue (subtilisin treatment leads to an active component of 120000 kDa) [Fhaolain 1977]; xanthine + trinitrobenzenesulfonate + H2O -> urate + ? (subtilisin treatment leads to an active component of 120000 kDa) [Fhaolain 1977]; xanthine + methylene blue + H2O -> urate + reduced methylene blue [Coughlan 1979]
Cofactors in Meleagris gallopavo: FAD [Fhaolain 1977, Coughlan 1979]; NAD+ [Fhaolain 1977]
Metals and ions in Meleagris gallopavo: Fe (iron-sulfur groups) [Fhaolain 1977]; Mo [Fhaolain 1977]
Source tissue in Meleagris gallopavo: liver [Fhaolain 1977, Coughlan 1979]
pH stability in Meleagris gallopavo: 11 (no effect on activity) [Fhaolain 1977]
Thermal stability in Meleagris gallopavo: 30 °C (enhanced stability of immobilized enzyme preparation if N2 and hemoglobin is included, reaction of oxygen products causes instability of the working enzyme, half-life: 250-560 min, compared to immobilized enzyme without additions of about 145 min) [Coughlan 1979]
Purification in Meleagris gallopavo: to homogeneity, immobilized preparation [Coughlan 1979]

Protein in Aedes aegypti: 5575671 (A0A1S4F2J6), 5564528 (A0A1S4G2F8) [Isoe 2017]
Inhibitors (-) in Aedes aegypti: allopurinol [Isoe 2017]
Function in Aedes aegypti: malfunction (disruption of XDH by allopurinol or XDH1 by RNA interference significantly affect mosquito survival, causing a disruption in blood digestion, excretion, oviposition, and reproduction. XDH1-deficient mosquitoes show a persistence of serine proteases in the midgut at 48 h after blood feeding and a reduction in the uptake of vitellogenin by the ovaries. Analysis of the fat body from dsRNA-XDH1-injected mosquitoes fall into 2 groups: one group is characterized by a reduction of the XDH1 transcript, whereas the other group is characterized by an upregulation of several transcripts, including XDH1, glutamine synthetase, alanine aminotransferase, catalase, superoxide dismutase, ornithine decarboxylase, glutamate receptor, and ammonia transporter. Depletion of XDH1 activity is lethal to bloodfed mosquitoes. Silencing of XDH1 reduces protein expression and delays synthesis and excretion of nitrogen waste, XDH1 deficiency slows digestion, vitellogenesis, and oviposition, and reduces fecundity) [Isoe 2017]; physiological function (isozyme XDH1 plays an essential role in Aedes aegypti vector control) [Isoe 2017]
Expression in Aedes aegypti: up-regulated (XDH1 gene expression is immediately upregulated after a blood meal in the fat body, midgut, and thorax. In the midgut, XDH1 transcript levels increase 10fold. In malpighian tubules, the XDH1 mRNA levels increase after blood feeding, reaching a peak at 18 h PBM, while XDH1 transcript levels in the ovary are constitutively expressed during the first gonotrophic cycle, with a slight increase occurring between 24 and 48 h and a decrease thereafter) [Isoe 2017]
Source tissue in Aedes aegypti: fat body [Isoe 2017]; malpighian tubule [Isoe 2017]; midgut [Isoe 2017]; tissue expression profile of gene XDH1, differential isozymes XDH1 and XDH2 gene tissue expression, transcripts for XDH2 are much less abundant compared to XDH1 in most of the tissues, overview. XDH1 gene expression is immediately upregulated after a blood meal in the fat body, midgut, and thorax. In the midgut, XDH1 transcript levels increase 10fold. In malpighian tubules, the XDH1 mRNA levels increase after blood feeding, reaching a peak at 18 h PBM, while XDH1 transcript levels in the ovary are constitutively expressed during the first gonotrophic cycle, with a slight increase occurring between 24 and 48 h and a decrease thereafter [Isoe 2017]; tissue expression profile of gene XDH2, differential isozymes XDH1 and XDH2 gene tissue expression, for XDH2 ae much less abundant compared to XDH1 in most of the tissues, overview. In the midgut and malpighian tubules, XDH2 mRNA levels increase over time, with peaks at 36 and 18 h, respectively. XDH2 gene expression in the fat body has peaks at 6, 18, 48, and 72 h PBM, whereas the XDH2 transcript levels in the thorax are significantly upregulated at 12, 24, 36, and 48 h PBM. In the ovary, XDH2 gene expression does not change significantly during the first gonotrophic cycle [Isoe 2017]; ovary [Isoe 2017]; thorax [Isoe 2017]
Cloning in Aedes aegypti: gene XDH1, quantitative real-time PCR enzyme expression analysis [Isoe 2017]; gene XDH2, quantitative real-time PCR enzyme expression analysis [Isoe 2017]
Application in Aedes aegypti: molecular biology (isozyme XDH1 has the potential to be used as a metabolic target for controlling populations of Aedes aegypti mosquitoes, which are vectors of public health threats) [Isoe 2017]
Names used in Aedes aegypti: xanthine dehydrogenase-1 [Isoe 2017]; xanthine dehydrogenase-2 [Isoe 2017]; XDH1 [Isoe 2017]; XDH2 [Isoe 2017]

Protein in Micrococcus sp.: studied in [Wang 2016]
Natural substrates and products in Micrococcus sp.: xanthine + NAD+ + H2O -> urate + NADH + H+ [Wang 2016]
Substrates and products in Micrococcus sp.: The enzyme catalyzes the oxidation of purines, pterin and aldehydes with NAD+ or NADP+ as electron acceptor, and in some species can be transformed to xanthine oxidase (EC 1.17.3.2, XOD) capable of utilizing oxygen as the electron acceptor [Wang 2016]
Cofactors in Micrococcus sp.: FAD (a molybdenum-containing flavoprotein) [Wang 2016]; molybdenum cofactor (a molybdenum-containing flavoprotein) [Wang 2016]; cofactor domain amino acid sequence comparisons, overview. XDH consists of 3 redox center domains, XDH consists of 3 redox center domains, one of which contains 2 distinct iron-sulfur clusters ([2Fe-2S]), another that includes a flavin adenine dinucleotide (FAD), and a third that incorporates a sulfurated molybdenum cofactor (Moco). The [2Fe-2S] domain is more conserved than the Moco domain, and the FAD domain is the least conserved one between different species [Wang 2016]; NAD+ [Wang 2016]; [2Fe-2S]-center (XDH consists of 3 redox center domains, one of which contains 2 distinct iron-sulfur clusters ([2Fe-2S])) [Wang 2016]
Metals and ions in Micrococcus sp.: Fe2+ (in the [2Fe-2S] center) [Wang 2016]; Molybdenum (a molybdenum-containing flavoprotein) [Wang 2016]
Function in Micrococcus sp.: evolution (XDHs are widely distributed in all eukarya, bacteria and archaea domains, phylogenetic analysis) [Wang 2016]; physiological function (XDHs play significant roles in various cellular processes, including purine catabolism and production of reactive oxygen species (ROS) and nitric oxide (NO) in both physiological and pathological contexts. Physiological roles and applications of bacterial XDHs, overview) [Wang 2016]
Cloning in Micrococcus sp.: gene xdh, sequence comparisons and phylogenetic analysis [Wang 2016]
Purification in Micrococcus sp.: purification of native XDH [Wang 2016]
Application in Micrococcus sp.: environmental protection (XDHs can find applications in environmental degradation of pollutants like aldehydes and industrial application in nucleoside drugs like ribavirin) [Wang 2016]
Names used in Micrococcus sp.: XDH [Wang 2016]

Protein in Capra hircus: studied in [Benboubetra 2004, Atmani 2005]
Substrates and products in Capra hircus: xanthine + NAD+ + H2O -> urate + NADH [Benboubetra 2004]; the dehydrogenase form of enzyme reacts significantly faster than the oxidase form [Atmani 2005]
Metals and ions in Capra hircus: Molybdenum (in milk, more than 90% of enzyme exists in the inactive demolybdo form) [Atmani 2005]
Inhibitors (-) in Capra hircus: allopurinol (blocks xanthine dehydrogenase activity, without influencing xanthine oxidase activity) [Atmani 2005]; amflutizole (blocks xanthine dehydrogenase activity, without influencing xanthine oxidase activity) [Atmani 2005]; diphenylene iodonium (powerful inhibition of NADH oxidation) [Atmani 2005]; oxypurinol (blocks xanthine dehydrogenase activity, without influencing xanthine oxidase activity) [Atmani 2005]
KM in Capra hircus: 0.00412 mM for NAD+ (pH 7.2, 25°C) [Benboubetra 2004]; 0.00633 mM for xanthine (pH 7.2, 25°C) [Benboubetra 2004]
Specific activity in Capra hircus: 0.27 µmol/min/mg (substrate NAD+, pH 7.2, 25°C) [Benboubetra 2004]; 0.27 µmol/min/mg (substrate xanthine, pH 7.2, 25°C) [Benboubetra 2004]
Source tissue in Capra hircus: milk [Benboubetra 2004]; milk (in milk, more than 90% of enzyme exists in the inactive demolybdo form) [Atmani 2005]

Protein in Acinetobacter phage Ab105-3phi: studied in [Wang 2016]
Natural substrates and products in Acinetobacter phage Ab105-3phi: xanthine + NAD+ + H2O -> urate + NADH + H+ [Wang 2016]
Substrates and products in Acinetobacter phage Ab105-3phi: The enzyme catalyzes the oxidation of purines, pterin and aldehydes with NAD+ or NADP+ as electron acceptor, and in some species can be transformed to xanthine oxidase (EC 1.17.3.2, XOD) capable of utilizing oxygen as the electron acceptor [Wang 2016]
Cofactors in Acinetobacter phage Ab105-3phi: FAD (a molybdenum-containing flavoprotein) [Wang 2016]; molybdenum cofactor (a molybdenum-containing flavoprotein) [Wang 2016]; cofactor domain amino acid sequence comparisons, overview [Wang 2016]; NAD+ [Wang 2016]; [2Fe-2S]-center [Wang 2016]
Metals and ions in Acinetobacter phage Ab105-3phi: Fe2+ (in the [2Fe-2S] center) [Wang 2016]; Molybdenum (a molybdenum-containing flavoprotein) [Wang 2016]
Function in Acinetobacter phage Ab105-3phi: evolution (XDHs are widely distributed in all eukarya, bacteria and archaea domains, phylogenetic analysis. The page XDH sequence shows 100% identity to the genomic XDH genes of Acinetobacter baumannii. It seems plausible that the similarity is a result of horizontal gene transfer) [Wang 2016]; physiological function (XDHs play significant roles in various cellular processes, including purine catabolism and production of reactive oxygen species (ROS) and nitric oxide (NO) in both physiological and pathological contexts) [Wang 2016]
Names used in Acinetobacter phage Ab105-3phi: XDH [Wang 2016]

References:
[McManaman 1999] McManaman, J.L.; Neville, M.C.; Wright, R.M. Mouse mammary gland xanthine oxidoreductase: Purification, characterization, and regulation (1999), Arch. Biochem. Biophys., 371, 308-316.
[Fhaolain 1977] Fhaolain, I.N.; Coughlan, M.P. Effects of limited proteolysis on the structure and activity of turkey liver xanthine dehydrogenase (1977), Biochem. Soc. Trans., 5, 1705-1707.
[Wagner 1979] Wagner, R.; Andreesen, J.R.; Arch. Microbiol. 121, 255-260 (1979) Selenium requirement for active xanthine dehydrogenase from Clostridium acidiurici and Clostridium cylindrosporum
[Coughlan 1979] Coughlan, M.P.; Johnson, D.B. The inactivation of xanthine-oxidizing enzymes, native and deflavo forms, in the presence of oxygen (1979), Biochem. Soc. Trans., 7, 18-21.
[Benboubetra 2004] Benboubetra, M.; Baghiani, A.; Atmani, D.; Harrison, R. Physicochemical and kinetic properties of purified sheep's milk xanthine oxidoreductase (2004), J. Dairy Sci., 87, 1580-1584.
[Abdulnour 2006] Abdulnour, R.E.; Peng, X.; Finigan, J.H.; Han, E.J.; Hasan, E.J.; Birukov, K.G.; Reddy, S.P.; Watkins, J.E.; Kayyali, U.S.; Garcia, J.G.; Tuder, R.M.; Hassoun, P.M. Mechanical stress activates xanthine oxidoreductase through MAP kinase-dependent pathways (2006), Am. J. Physiol. Lung Cell Mol. Physiol., 291, L345-L353.
[Cheung 2007] Cheung, K.J.; Tzameli, I.; Pissios, P.; Rovira, I.; Gavrilova, O.; Ohtsubo, T.; Chen, Z.; Finkel, T.; Flier, J.S.; Friedman, J.M. Xanthine oxidoreductase is a regulator of adipogenesis and PPARgamma activity (2007), Cell Metab., 5, 115-128.
[Atmani 2005] Atmani, D.; Baghiani, A.; Harrison, R.; Benboubetra, M. NADH oxidation and superoxide production by caprine milk xanthine oxidoreductase (2005), Int. Dairy J., 15, 1113-1121.
[Zhao 2006] Zhao, X.; Zhu, J.X.; Mo, S.F.; Pan, Y.; Kong, L.D. Effects of cassia oil on serum and hepatic uric acid levels in oxonate-induced mice and xanthine dehydrogenase and xanthine oxidase activities in mouse liver (2006), J. Ethnopharmacol., 103, 357-365.
[Fini 2008] Fini, M.A.; Orchard-Webb, D.; Kosmider, B.; Amon, J.D.; Kelland, R.; Shibao, G.; Wright, R.M. Migratory activity of human breast cancer cells is modulated by differential expression of xanthine oxidoreductase (2008), J. Cell. Biochem., 1005, 1008-1026.
[Wang 2016] Wang, C.H.; Zhang, C.; Xing, X.H. Xanthine dehydrogenase an old enzyme with new knowledge and prospects (2016), Bioengineered, 7, 395-405 .
[Isoe 2017] Isoe, J.; Petchampai, N.; Isoe, Y.E.; Co, K.; Mazzalupo, S.; Scaraffia, P.Y. Xanthine dehydrogenase-1 silencing in Aedes aegypti mosquitoes promotes a blood feeding-induced adulticidal activity (2017), FASEB J., 31, 2276-2286 .